Organism: Sphingopyxis alaskensis RB2256
Source: RegPrecise 3
Regulator type: Transcription factor
Regulation mode: repressor
Size: 3 genes in 3 operons
Method: comparative genomics reconstruction; positions are relative to the first gene's start codon

Regulated operons:
- omr. Site: TCATTGTGACAGTATATCATTAC at -67 (score 5.3). Genes: omr (Sala_1894): Predicted zinc-regulated TonB-dependent outer membrane transporter.
- PF03203. Site: ACAATGTGATGTTGTAACCTTGG at -71 (score 5.6). Genes: PF03203 (Sala_0375): MerC-like membrane protein.
- tonB1. Site: ATGACGTGATGTTATAACATCAT at -91 (score 5.6). Genes: tonB1 (Sala_2946): Ferric siderophore transport system, periplasmic binding protein TonB.

Regulon: Zur regulon
Biological process: Zinc homeostasis
Effector: Zinc ion, (Zn2+)
Regulator family: FUR
Regulator locus tag: Sala_0376
Regulog: Zur - Sphingomonadales
